lactones

SwissLipids class SLM:000782238.
Parent class: carbocyclic fatty acid
ChEBI: CHEBI:25000
Lipid structures in the class: 2